# ZntR regulon

Organism: Chromohalobacter salexigens DSM 3043
Source: RegPrecise 3
Regulator type: Transcription factor
Regulation mode: activator
Size: 1 genes in 1 operons
Method: comparative genomics reconstruction; positions are relative to the first gene's start codon

Regulated operons:
- COG1230. Site: GACCTGGAGTGCACTCCAGGGT at -67 (score 5). Genes: COG1230 (Csal_1006): Co/Zn/Cd efflux system component.

Biological process: Zinc resistance
Effector: Zinc ion, (Zn2+)
Regulator family: MerR
Regulator locus tag: Csal_1304
Regulog: ZntR - Oceanospirillales/Alteromonadales
